A pathway in Mus musculus.

Interactions:
- NICD -> Hes1
- NICD -> Hes7
- NICD -> degradation (inhibited by Wnt3a)
- NICD -> Mesp2
- NICD -> Lfng
- Hes1 -| Hes1
- Hes1 -> degradation (promoted by Fgf8)
- Hes7 -| Hes7
- Hes7 -| Lfng
- Hes7 -> Dll1
- Mesp2 -> Ripply2
- Mesp2 -> Epha4
- Ripply2 -| Mesp2
- Dll1 is linked to Notch1 + NICD (inhibited by Lfng; promoted by Lfng)
- Fgf8 -> Fgf8
- Tbx6 -> Ripply2
- Tbx6 -> Mesp2
- Tbx6 -> Dll1
- Fgf8 -| Fgf8
- Fgf8 -| Mesp2
- Wnt3a -> Tbx6
- Wnt3a -| Wnt3a
- Wnt3a -> Notch1
- Wnt3a -> Dll1

Genes and proteins (11): Fgf8, Tbx6, Ripply2, Mesp2, Epha4, Hes7, Hes1, Lfng, Notch1, Dll1, Wnt3a

This is the pathway: Gene regulatory network modelling somitogenesis
Mus musculus pathway, WikiPathways WP2852
Classified as: regulatory pathway

Reaction scheme of the proposed gene regulatory network (GRN).

The scheme details the full GRN for one cell and part of a neighboring cell for those reactions that involve ligand-receptor interactions like in Delta-Notch signaling or input from the Fgf8 or Wnt3a signal transduction pathways. Color-coded circular areas for each gene symbolize mRNA and protein. For fast changing gene products the transport of mRNA or protein between cytoplasm and nucleus or between cytoplasm and membrane is explicitly simulated, which is indicated by dividing each half-area of the circle again. Regulatory interactions are shown as activating or repressing arrows. Broken lines indicate that the interaction is simulated only in an even more course-grained manner than the other gene regulatory reactions. NICD, which originates through cleavage reactions following DLL1 ligand binding to the NOTCH1 receptor, was assigned a separate symbol to clarify that only the intracellular domain of the Notch receptor acts in the nucleus as a transcription (co)-factor. The (weak) modulating action of LFNG on D/N signaling is shown as dashed lines - (red for the case of inhibiting action, green for the case of a positive effect on the D/N reaction rate.) Arrows pointing to the symbol for the empty set designate decay reactions of a species. We suppressed them for all species' decays except for those decay rates that we assume as controlled by signal transduction pathways. This applies also to the removal of DLL1 and NOTCH1 from the membrane after their binding, resulting in NOTCH1 cleavage and NICD split-off.

References:
- Tiedemann HB et al. (2012) From dynamic expression patterns to boundary formation in the presomitic mesoderm. PLoS Comput Biol. PMID 22761566